# Isopropamide Predicted Metabolism Pathway (PW176212)

Organism: Homo sapiens
Category: Metabolic

## Proteins
Cytochrome P450 3A4 (CYP3A4, P08684)

## Compounds and other labels in the diagram
Isopropamide; Liver

## Description
Metabolites of Isopropamide are predicted with biotransformer.

## References
PMID 35536252